TGFB signaling can occur through multiple pathways
Transforming growth factor beta in cardiovascular development and function. Mohamad Azhar, et al. Cytokine Growth Factor Rev. ;14(5):391-407. PMC3855389, F1

TGFβ signaling can occur through multiple pathways. Many of these pathways are SMAD dependent, but there is evidence that pathways involving MAPK and FKBP12/Ca2+/calcineurin may be SMAD independent. The integrin pathway in platelets is independent of transcription.
